# GSK3B/Axin/APC
Type: complex
Organism: Homo sapiens
Identifier: SIGNOR-C110
Members: AXIN1, APC, GSK3B

Targets:
1. GSK3B/Axin/APC (complex) up-regulates CSNK1D by binding. PMID 12000790
2. GSK3B/Axin/APC (complex) down-regulates CTNNB1 by binding. PMID 22083140, PMID 9482734
3. GSK3B/Axin/APC (complex) up-regulates the activity of LRP6 by phosphorylation at Ser1490. PMID 16341017
4. GSK3B/Axin/APC (complex) down-regulates the activity of CTNNB1 by phosphorylation at Thr41, Ser37, Ser33. PMID 23151663, PMID 16293724, PMID 19303846, PMID 11955436
5. GSK3B/Axin/APC (complex) down-regulates the activity of PSEN1 by phosphorylation at Ser353, Ser357. PMID 17360711
6. GSK3B/Axin/APC (complex) down-regulates the activity of ROR2 by phosphorylation at Ser864. PMID 21078818
7. GSK3B/Axin/APC (complex) destabilizes SNAI1 by phosphorylation. PMID 17692821
8. GSK3B/Axin/APC (complex) destabilizes SNAI2 by phosphorylation. PMID 22727060